DAPK1 (Homo sapiens): relations recorded in HumanCyc
These relations were computed from reaction records, so a cited paper may support only one of the underlying steps.

DAPK1 catalyses a step that follows the step catalysed by OGA [PMID 11788610].